MNXR200276: reaction in the MetaNetX namespace

Reaction: a 3-carboxymethyl-3-hydroxy-acyl-[acyl-carrier protein] (MNXM1562631) + H(+) (MNXM1) + a soluble [acyl-carrier protein] (MNXM740695) = a 3-oxoacyl-[acyl-carrier protein] (MNXM7099) + an acetyl-[acp] (MNXM727675) + H2O (WATER)
Mass and charge balanced.
Compounds:
- a 3-carboxymethyl-3-hydroxy-acyl-[acyl-carrier protein] (MNXM1562631; metacycM:3-carboxymethyl-3-hydroxyacyl-ACP), C20H31N3O12PS*3, charge -2, SMILES [*]CC(O)(CC(=O)[O-])CC(=O)SCCNC(=O)CCNC(=O)[C@H](O)C(C)(C)COP(=O)([O-])OC[C@H](N[*])C([*])=O
- H(+) (MNXM1; mnx:PROTON), H, charge 1, SMILES [H+]
- a soluble [acyl-carrier protein] (MNXM740695; metacycM:ACP), C14H25N3O8PS*2, charge -1, SMILES [*]N[C@@H](COP(=O)([O-])OCC(C)(C)[C@@H](O)C(=O)NCCC(=O)NCCS)C([*])=O
- a 3-oxoacyl-[acyl-carrier protein] (MNXM7099; metacycM:B-KETOACYL-ACP), C18H28N3O10PS*3, charge -1, SMILES [*]CC(=O)CC(=O)SCCNC(=O)CCNC(=O)[C@H](O)C(C)(C)COP(=O)([O-])OC[C@H](N[*])C([*])=O
- an acetyl-[acp] (MNXM727675; metacycM:ACETYL-ACP), C16H27N3O9PS*2, charge -1, SMILES [*]N[C@@H](COP(=O)([O-])OCC(C)(C)[C@@H](O)C(=O)NCCC(=O)NCCSC(C)=O)C([*])=O
- H2O (WATER; mnx:WATER), H2O, charge 0, SMILES [H]O[H]
EC numbers: 2.3.3.g

The same reaction in each source database:
- MetaCyc RXN-23771: an acetyl-[acp] + a 3-oxoacyl-[acyl-carrier protein] + H2O => a 3-carboxymethyl-3-hydroxy-acyl-[acyl-carrier protein] + a soluble [acyl-carrier protein] + H+
